HIP1R
Organism: Homo sapiens

Complexes listed under this subunit:
1. HIP1R x8 [PDB; PDB:1r0d]
2. HT_SC_Cluster237: HIP1, HIP1R, SH3YL1, TLNRD1, TLN1, TLN2 [Compleat]